MNXR130001: reaction in the MetaNetX namespace

Reaction: Ser-Gly-Gly (MNXM169099) + H2O (WATER) = glycylglycine (MNXM727715) + L-serine (MNXM737787)
Mass and charge balanced.
Compounds:
- Ser-Gly-Gly (MNXM169099; chebi:163111), C7H13N3O5, charge 0, SMILES N[C@@H](CO)C(=O)NCC(=O)NCC(=O)O
- H2O (WATER; mnx:WATER), H2O, charge 0, SMILES [H]O[H]
- glycylglycine (MNXM727715; chebi:356445), C4H8N2O3, charge 0, SMILES [NH3+]CC(=O)NCC(=O)[O-]
- L-serine (MNXM737787; chebi:33384), C3H7NO3, charge 0, SMILES [NH3+][C@@H](CO)C(=O)[O-]
EC numbers: 3.4.11

The same reaction in each source database:
- SABIO-RK 10744: H2O + Ser-Gly-Gly = Serine + Gly-Gly
